EC 2.4.1.96: sn-glycerol-3-phosphate 1-galactosyltransferase (BRENDA)
Reaction: UDP-alpha-D-galactose + sn-glycerol 3-phosphate = UDP + 1-O-alpha-D-galactosyl-sn-glycerol 3-phosphate
Class: Transferases > Glycosyltransferases > Hexosyltransferases
Synonyms: galactosyltransferase, glycerol 3-phosphate 1alpha-, galactosyltransferse, uridine diphosphogalactose-glycerol phosphate, isofloridoside phosphate synthase/phosphatase fusion protein, isofloridoside-phosphate synthase, JFP-synthase, UDP-Gal:sn-glycero-3-phosphoric acid 1-alpha-galactosyl-transferase, UDPgalactose:sn-glycerol-3-phosphate alpha-D-galactosyltransferase

Protein in Poterioochromonas malhamensis: studied in [Thomson 1983]; Peterfi [Kauss 1979]
Substrates and products in Poterioochromonas malhamensis: UDPgalactose + sn-glycerol 3-phosphate -> UDP + alpha-D-galactosyl sn-glycerol 3-phosphate [Thomson 1983, Kauss 1979]
Activators (+) in Poterioochromonas malhamensis: proteolytic activation mechanism might be the first step in the activation of IFP-synthase after cell shrinkage due to osmotic water loss. About 1 h later when proteolytic activation is no longer evident and the isofloridoside pool is almost filled up a second maximum of active IFP-synthase is evident. This type of enzyme exhibits different molecular properties and might by involved in the turnover of the isofloridoside pool [Kauss 1979]
KM in Poterioochromonas malhamensis: 0.01 mM for UDPgalactose [Thomson 1983]; 0.02 mM for sn-glycerol 3-phosphate [Thomson 1983]
Specific activity in Poterioochromonas malhamensis: 198 µmol/min/mg [Thomson 1983]
Post-translational modification in Poterioochromonas malhamensis: proteolytic modification (proteolytic activation mechanism might be the first step in the activation of IFP-synthase after cell shrinkage due to osmotic water loss. About 1 h later when proteolytic activation is no longer evident and the isofloridose pool is almost filled up a second maximum of active IFP-synthase is evident. This type of enzyme exhibits different molecular properties and might by involved in the turnover of the isofloridoside pool) [Kauss 1979]
Subunits in Poterioochromonas malhamensis: monomer (1 * 70000, SDS-PAGE) [Thomson 1983]
Molecular weight in Poterioochromonas malhamensis: 68000 Da (gel filtration) [Thomson 1983]; 70000 Da (1 * 70000, SDS-PAGE) [Thomson 1983]
pH optimum in Poterioochromonas malhamensis: 7-8 [Thomson 1983]
pH range in Poterioochromonas malhamensis: 6-9 (about 50% of activity maximum at pH 6 and pH 9) [Thomson 1983]
Stability in Poterioochromonas malhamensis: cetyltrimethylammonium bromide, optimal concentration for stabilization, 0.075% w/v at pH 8.5, 0.1% w/v at pH 7.2, 0.2 w/v at pH 6.2 [Thomson 1983]; glycerol, 30% v/v, stabilizes the enzyme at pH 7.8 but not at lower or higher pH values [Thomson 1983]; unstable to repeated freezing and thawing [Thomson 1983]

Protein in Ochromonas malhamensis: studied in [Kauss 1971, Kauss 1976, Kauss 1978]
Natural substrates and products in Ochromonas malhamensis: UDPgalactose + sn-glycerol 3-phosphate -> UDP + alpha-D-galactosyl sn-glycerol 3-phosphate (enzyme is involved in regulation of osmotic balance in Ochromonas) [Kauss 1971, Kauss 1976]
Substrates and products in Ochromonas malhamensis: UDPgalactose + sn-glycerol 3-phosphate -> UDP + alpha-D-galactosyl sn-glycerol 3-phosphate (product: i.e. isofloridoside phosphate) [Kauss 1971]; UDPgalactose + sn-glycerol 3-phosphate -> UDP + alpha-D-galactosyl sn-glycerol 3-phosphate [Kauss 1976, Kauss 1978]
Activators (+) in Ochromonas malhamensis: enzyme appears to exist as an inactive proenzyme which can be activated by incubation of crude cell extracts with endogenous or exogenous proteases [Kauss 1978]
Post-translational modification in Ochromonas malhamensis: proteolytic modification (enzyme appears to exist as an inactive proenzyme which can be activated by incubation of crude cell extracts with endogenous or exogenous proteases) [Kauss 1978]
Thermal stability in Ochromonas malhamensis: 30 min, enzyme in crude extract, 50% loss of activity [Kauss 1971]; 30 °C (almost complete inactivation after some min) [Kauss 1971]
Stability in Ochromonas malhamensis: a combination of dithioerythritol and bovine serum gamma-globulin stabilizes the enzyme during cell destruction [Kauss 1971]; the presumable proenzyme is fully stable even over 20 h in cell extract at pH 7.8 containing bovine serum albumin at 0°C, activation of the proenzyme is followed by rapid inactivation [Kauss 1978]

Protein in Galdieria sulphuraria: Gasu_26940 (M2Y1U7) (cf. EC 2.4.1.15; gene Gasu_26940) [Pade 2015]
Natural substrates and products in Galdieria sulphuraria: UDP-alpha-D-galactose + sn-glycerol 3-phosphate -> UDP + 1-O-alpha-D-galactosyl-sn-glycerol 3-phosphate [Pade 2015]
Substrates and products in Galdieria sulphuraria: metabolite analysis by mass spectrometry [Pade 2015]
Function in Galdieria sulphuraria: physiological function (key enzyme isofloridoside phosphate synthase catalyzes the formation of isofloridoside phosphate from glycerol-3-phosphate and UDP-galactose. The intermediate is dephosphorylated by the isofloridoside phosphate phosphatase reaction to yield isofloridoside) [Pade 2015]
Source tissue in Galdieria sulphuraria: cells are grown in basal medium containing 25mM glucose as sole carbon source [Pade 2015]
pH optimum in Galdieria sulphuraria: 8 (assay at) [Pade 2015]
Temperature optimum in Galdieria sulphuraria: 30 °C (assay at) [Pade 2015]
Cloning in Galdieria sulphuraria: gene Gasu_26940, DNA and amino acid sequence determination and analysis, phylogenetic analysis and tree [Pade 2015]
Names used in Galdieria sulphuraria: isofloridoside phosphate synthase/phosphatase fusion protein [Pade 2015]

Protein in Galdieria sulphuraria 074G: Gasu_26940 (M2Y1U7) (cf. EC 2.4.1.15; gene Gasu_26940) [Pade 2015]
Natural substrates and products in Galdieria sulphuraria 074G: UDP-alpha-D-galactose + sn-glycerol 3-phosphate -> UDP + 1-O-alpha-D-galactosyl-sn-glycerol 3-phosphate [Pade 2015]
Substrates and products in Galdieria sulphuraria 074G: metabolite analysis by mass spectrometry [Pade 2015]

Protein in Poterioochromonas malhamensis Peterfi: Peterfi [Kauss 1979]
Substrates and products in Poterioochromonas malhamensis Peterfi: UDPgalactose + sn-glycerol 3-phosphate -> UDP + alpha-D-galactosyl sn-glycerol 3-phosphate [Kauss 1979]

References:
[Kauss 1971] Kauss, H.; Schobert, B. First demonstration of UDP-Gal:sn-glycero-3-phosphoric acid 1-alpha-galactosyl-transferase and its possible role in osmoregulation (1971), FEBS Lett., 19, 131-135.
[Kauss 1976] Kauss, H.; Quader, H. In vitro activation of a galactosyl transferase involved in the osmotic regulation of Ochromonas (1976), Plant Physiol., 58, 295-298.
[Thomson 1983] Thomson, K.S. Purification of UDOgalactose:sn-glycerol-3-phosphate alpha-D-galactosyltransferase from Poterioochromonas malhamensis (1983), Biochim. Biophys. Acta, 759, 154-159.
[Kauss 1979] Kauss, H.; Thomson, K.S.; Thomson, M.; Jeblick, W. Osmotic regulation. Physiological significance of proteolytic and nonproteolytic activation of isofloridoside-phosphate synthase (1979), Plant Physiol., 63, 455-459.
[Kauss 1978] Kauss, H.; Thomson, K.S.; Tetour, M.; Jeblick, W. Proteolytic activation of a galactosyl tranferase involved in osmotic regulation (1978), Plant Physiol., 61, 35-37.
[Pade 2015] Pade, N.; Linka, N.; Ruth, W.; Weber, A.P.; Hagemann, M. Floridoside and isofloridoside are synthesized by trehalose 6-phosphate synthase-like enzymes in the red alga Galdieria sulphuraria (2015), New Phytol., 205, 1227-1238.